SNORA71B (Homo sapiens): relations recorded in Comparative Toxicogenomics Database

SNORA71B is affected by Lactic Acid [PMID 30851411]; bisphenol A [PMID 30903817]; cadmium dichloride [PMID 18560533]; cisplatin [PMID 27392435]; doxorubicin [PMID 29803840]; versicolorin A [PMID 32106047].